HDAC5-MEF2C complex
Homo sapiens, CORUM

MEF2 transcription factors control muscle-specific and growth factor-inducible genes. Hypertrophic growth of cardiomyocytes in response to phenylephrine and serum is accompanied by activation of MEF2 through a posttranslational mechanism mediated by calcium, calmodulin-dependent protein kinase (CaMK), and mitogen-activated protein kinase (MAPK) signaling. CaMK stimulates MEF2 activity by dissociating class II histone deacetylases (HDACs) from the DNA-binding domain. MEF2 interacts with histone deacetylases (HDACs) 4 and 5, resulting in repression of the transcriptional activity of MEF2 (PMID: 10737771).

Functions: histone deacetylase activity; transcription factor binding; histone deacetylase binding
Disease: The HDAC-MEF-2 axis has been implicated in various cancers. Increased expression of class IIa HDACs has been correlated with suppression of MEF-2 transcriptional activity and poor prognosis of estrogen receptor-positive (ER+) breast tumors as well as increased proliferation of mammary epithelial cells (PMID: 10737771).
Drugs: The HDAC inhibitors and FDA approved anticancer drugs Vorinostat and Romidepsin are used for cutaneous T-cell lymphomas, Belinostat for relapsed or refractory peripheral T-cell lymphoma, and Panobinostat for multiple myeloma. Belinostat is a pan-HDAC inhibitor and was found to induce apoptosis by TGF-beta signaling-dependent down-regulation of survivin. Panobinostat is a hydroxamic acid derivative and also a pan-HDAC inhibitor. Romidepsin, a depsipeptide, is a selective inhibitor of class I HDACs, specifically HDAC1 and 2 (PMID: 31105874).
Cell line: HEK293T cells
Purification: coimmunoprecipitation; western blot; flag tag
Reference: PMID 10737771

Subunits (2):
- HDAC5 (histone deacetylase 5): Histone deacetylase 5
- MEF2C (myocyte enhancer factor 2C): Myocyte-specific enhancer factor 2C
